Letrozole and ribociclib
KEGG drug D11068
Also called: Kisqali femara (TN)

## Properties
  Component: Letrozole, (Ribociclib succinate | Ribociclib)

## Efficacy
  Antineoplastic

## Diseases
  Breast cancer (HR positive, HER2 negative)

## Products
  KISQALI FEMARA CO-PACK (Novartis Pharmaceuticals Corporation)

## Classification
  Pharmacogenomic biomarkers [br08341.html] > Somatic variations in targeted cancer therapies

## Comment
  Product: D11068<US>

## Cross-references
  PubChem: 375581015
